27 reactions in ModelSEED biochemistry, ordered through shared intermediates.

1. rxn07125 | R06635 | Acetyl-CoA + 7 Malonyl-CoA <=> 7 CoA + 7 CO2 + 3,5,7,9,11,13,15-Heptaoxo-hexadecanoyl-[acp] | EC 2.3.1.-
2. rxn16119 | R09259 | 3,5,7,9,11,13,15-Heptaoxo-hexadecanoyl-[acp] <=> H+ + 7,9,12-Octaketide intermediate 1
3. rxn16122 | R09262 | NADPH + 2 H+ + 7,9,12-Octaketide intermediate 1 <=> NADP + 7,9,12-Octaketide intermediate 2 | EC 1.1.1.-
4. rxn16125 | R09265 | 7,9,12-Octaketide intermediate 2 <=> 2 H2O + 7,9,12-Octaketide intermediate 3 | EC 4.2.1.-
5. rxn07127 | R06637 | 7 Malonyl-CoA + Butyryl-CoA <=> 7 CoA + 7 CO2 + 3,5,7,9,11,13,15-Heptaoxo-octadecanoyl-[acp] | EC 2.3.1.-
6. rxn07131 | R06641 | 8 Malonyl-CoA + Malonamoyl-CoA <=> 8 CoA + 8 CO2 + 18-Carbamoyl-3,5,7,9,11,13,15,17-octaoxo-octadecanoyl-[acp] | EC 2.3.1.-
7. rxn07132 | R06642 | NADH + H+ + 18-Carbamoyl-3,5,7,9,11,13,15,17-octaoxo-octadecanoyl-[acp] <=> NAD + 18-Carbamoyl-9-hydroxy-3,5,7,11,13,15,17-octaoxo-octadecanoyl-[acp] | EC 1.1.1.-
8. rxn16049 | R09187 | 18-Carbamoyl-9-hydroxy-3,5,7,11,13,15,17-octaoxo-octadecanoyl-[acp] <=> 2 H2O + Nonaketamide monocyclic intermediate | EC 4.2.1.-
9. rxn07133 | R06643 | Acetyl-CoA + 9 Malonyl-CoA <=> 9 CoA + 9 CO2 + 3,5,7,9,11,13,15,17,19-Nonaoxo-eicosanoyl-[acp] | EC 2.3.1.-
10. rxn16120 | R09260 | 3,5,7,9,11,13,15,17,19-Nonaoxo-eicosanoyl-[acp] <=> H+ + 7,9,12-Decaketide intermediate 1
11. rxn16123 | R09263 | NADPH + 2 H+ + 7,9,12-Decaketide intermediate 1 <=> NADP + 7,9,12-Decaketide intermediate 2 | EC 1.1.1.-
12. rxn16126 | R09266 | 7,9,12-Decaketide intermediate 2 <=> 2 H2O + 7,9,12-Decaketide intermediate 3 | EC 4.2.1.-
13. rxn07134 | R06644 | 9 Malonyl-CoA + Propionyl-CoA <=> 9 CoA + 9 CO2 + 3,5,7,9,11,13,15,17,19-Nonaoxo-henicosanoyl-[acp] | EC 2.3.1.-
14. rxn16121 | R09261 | 3,5,7,9,11,13,15,17,19-Nonaoxo-henicosanoyl-[acp] <=> H+ + 7,9,12-Decaketide intermediate 4
15. rxn16124 | R09264 | NADPH + 2 H+ + 7,9,12-Decaketide intermediate 4 <=> NADP + 7,9,12-Decaketide intermediate 5 | EC 1.1.1.-
16. rxn16127 | R09267 | 7,9,12-Decaketide intermediate 5 <=> 2 H2O + 7,9,12-Decaketide intermediate 6 | EC 4.2.1.-
17. rxn07135 | R06645 | 9 Malonyl-CoA + Butyryl-CoA <=> 9 CoA + 9 CO2 + 3,5,7,9,11,13,15,17,19-Nonaoxo-docosanoyl-[acp] | EC 2.3.1.-
18. rxn16118 | R09258 | 8 H+ + 8 Malonyl-CoA + ACP <=> 8 CoA + 8 CO2 + 3,5,7,9,11,13,15-Heptaoxo-hexadecanoyl-[acp] | EC 2.3.1.-
19. rxn39739 | unnamed reaction | Acetyl-CoA + 7 Malonyl-CoA + ACP <=> 7 CoA + 7 CO2 + 3,5,7,9,11,13,15-Heptaoxo-hexadecanoyl-[acp]
20. rxn39740 | unnamed reaction | 7 Malonyl-CoA + Butyryl-CoA + ACP <=> 7 CoA + 7 CO2 + 3,5,7,9,11,13,15-Heptaoxo-octadecanoyl-[acp]
21. rxn39741 | unnamed reaction | 8 Malonyl-CoA + Malonamoyl-CoA + ACP <=> 9 CoA + 8 CO2 + 18-Carbamoyl-3,5,7,9,11,13,15,17-octaoxo-octadecanoyl-[acp]
22. rxn39742 | unnamed reaction | NADPH + H+ + 18-Carbamoyl-3,5,7,9,11,13,15,17-octaoxo-octadecanoyl-[acp] <=> NADP + 18-Carbamoyl-9-hydroxy-3,5,7,11,13,15,17-octaoxo-octadecanoyl-[acp]
23. rxn39743 | unnamed reaction | 10 Malonyl-CoA + ACP <=> 10 CoA + 10 CO2 + 3,5,7,9,11,13,15,17,19-Nonaoxo-eicosanoyl-[acp]
24. rxn16128 | R09268 | 3,5,7,9,11,13,15,17,19-Nonaoxo-eicosanoyl-[acp] <=> H2O + 7,12-Decaketide intermediate 1 | EC 4.2.1.-
25. rxn39744 | unnamed reaction | 9 Malonyl-CoA + Propionyl-CoA + ACP <=> 9 CoA + 9 CO2 + 3,5,7,9,11,13,15,17,19-Nonaoxo-henicosanoyl-[acp]
26. rxn39745 | unnamed reaction | 9 Malonyl-CoA + Butyryl-CoA + ACP <=> 9 CoA + 9 CO2 + 3,5,7,9,11,13,15,17,19-Nonaoxo-docosanoyl-[acp]
27. rxn16129 | R09269 | 3,5,7,9,11,13,15,17,19-Nonaoxo-eicosanoyl-[acp] <=> 2 H2O + 9,14-Decaketide intermediate 1 | EC 4.2.1.-

These steps belong to the KEGG pathway Biosynthesis of type II polyketide backbone.